Basic-Amino-Acids (cpd22440) in ModelSEED biochemistry

formula C2H4NO2R, charge 0; SMILES *[C@H]([NH3+])C(=O)[O-]

Synonyms: a basic amino acid

MetaCyc Basic-Amino-Acids

Formed in:
- H2O <=> Basic-Amino-Acids (rxn18062, EC 3.4.16.6, 3.4.17.20)
- H2O + Protein-Amino-Acids <=> Basic-Amino-Acids + Peptides (rxn20061, EC 3.4.17.3)
- H2O + Proteins-Basic-C-terminal-Amino-Acids <=> Basic-Amino-Acids + Peptides-holder (rxn45688, EC 3.4.17.3)